Left side:
- 1-O-hexadecyl-2-(5Z,8Z,11Z,14Z-eicosatetraenoyl)-sn-glycerol [1-palmityl-2-arachidonoyl-sn-glycerol]: CHEBI:77184; formula C39H70O4, charge 0; SMILES CCCCC/C=C\C/C=C\C/C=C\C/C=C\CCCC(=O)O[C@@H](CO)COCCCCCCCCCCCCCCCC
- ATP [ATP(4−)]: CHEBI:30616; formula C10H12N5O13P3, charge -4; SMILES Nc1ncnc2c1ncn2[C@@H]1O[C@H](COP(=O)([O-])OP(=O)([O-])OP(=O)([O-])[O-])[C@@H](O)[C@H]1O
Right side:
- 1-O-hexadecyl-2-(5Z,8Z,11Z,14Z-eicosatetraenoyl)-sn-glycero-3-phosphate [1-palmityl-2-arachidonoyl-sn-glycero-3-phosphate(2−)]: CHEBI:77186; formula C39H69O7P, charge -2; SMILES CCCCC/C=C\C/C=C\C/C=C\C/C=C\CCCC(=O)O[C@H](COCCCCCCCCCCCCCCCC)COP(=O)([O-])[O-]
- ADP [ADP(3−)]: CHEBI:456216; formula C10H12N5O10P2, charge -3; SMILES Nc1ncnc2c1ncn2[C@@H]1O[C@H](COP(=O)([O-])OP(=O)([O-])[O-])[C@@H](O)[C@H]1O
- H(+) [hydron]: CHEBI:15378; formula H, charge 1; SMILES [H+]
Reaction SMILES (left to right): CCCCC/C=C\C/C=C\C/C=C\C/C=C\CCCC(=O)O[C@@H](CO)COCCCCCCCCCCCCCCCC.NC1=NC=NC2=C1N=CN2[C@@H]1O[C@H](COP(=O)([O-])OP(=O)([O-])OP(=O)([O-])[O-])[C@@H](O)[C@H]1O>>CCCCC/C=C\C/C=C\C/C=C\C/C=C\CCCC(=O)O[C@H](COCCCCCCCCCCCCCCCC)COP(=O)([O-])[O-].NC1=NC=NC2=C1N=CN2[C@@H]1O[C@H](COP(=O)([O-])OP(=O)([O-])[O-])[C@@H](O)[C@H]1O.[H+]
Status: approved, chemically balanced.

Enzymes curated in Swiss-Prot (8 proteins, 5 organisms):
- Homo sapiens (Human): DGKA, Diacylglycerol kinase alpha (P23743; physiological direction left-to-right; experimental; PMID:15544348); DGKZ, Diacylglycerol kinase zeta (Q13574; physiological direction left-to-right; experimental; PMID:15544348)
- Bos taurus (Bovine): DGKA, Diacylglycerol kinase alpha (A0JN54; physiological direction left-to-right; by similarity)
- Mus musculus (Mouse): Dgka, Diacylglycerol kinase alpha (O88673; physiological direction left-to-right; by similarity); Dgkz, Diacylglycerol kinase zeta (Q80UP3; physiological direction left-to-right; by similarity)
- Rattus norvegicus (Rat): Dgkz, Diacylglycerol kinase zeta (O08560; physiological direction left-to-right; by similarity); Dgka, Diacylglycerol kinase alpha (P51556; physiological direction left-to-right; by similarity)
- Sus scrofa (Pig): DGKA, Diacylglycerol kinase alpha (P20192; physiological direction left-to-right; by similarity)

Literature: PMID:15544348

These participants make up RHEA:40403: 1-O-hexadecyl-2-(5Z,8Z,11Z,14Z-eicosatetraenoyl)-sn-glycerol + ATP = 1-O-hexadecyl-2-(5Z,8Z,11Z,14Z-eicosatetraenoyl)-sn-glycero-3-phosphate + ADP + H(+)
Specific form of: 1-O-alkyl-2-acyl-sn-glycerol + ATP = 1-O-alkyl-2-acyl-sn-glycero-3-phosphate + ADP + H(+) (RHEA:44072)
